A compound

Properties
* Formula: C7H8O4
* Exact mass: 156.0423
* Mol weight: 156.14

Reactions
* 3-Methylmuconolactone <=> this compound (R09225, EC 5.3.3.-, 5.5.1.-)
* this compound + H2O <=> 4-Methyl-3-oxoadipate (R09226, EC 3.1.1.-)

Pathways
* Toluene degradation (map00623)
* Microbial metabolism in diverse environments (map01120)
* Degradation of aromatic compounds (map01220)

This compound is 4-Methyl-3-oxoadipate-enol-lactone.
KEGG compound C18311

Cross-references
* PubChem: 103061493
